Caption: Main metabolic pathway of carbamazepine, oxcarbazepine and eslicarbazepine acetate [].
Paper: A review of the efficacy and safety of eslicarbazepine acetate in the management of partial-onset seizures. Rodrigo Rocamora. Ther Adv Neurol Disord. 2015 Jul;8(4):178-186. PMC4480532, Figure 1
Pathway figure: Main metabolic pathway of carbamazepine, oxcarbazepine and eslicarbazepine acetate []
